Pathway figure: Relative intensity of metabolites, lipids, and carotenoids in the fermented and non-fermented VJs and the related metabolic pathways
Paper: Metabolic and Lipidomic Profiling of Vegetable Juices Fermented with Various Probiotics. Hyuk-Jin Chung, et al. Biomolecules. 2020 May;10(5):725. PMC7281372, F2
Possible Mus musculus genes, matched automatically to the figure's text: Ps, pc, Il2

Caption: Relative intensity of metabolites, lipids, and carotenoids in the fermented and non-fermented VJs and the related metabolic pathways. Citrate cycle (TCA cycle) and the alanine, aspartate, and glutamate metabolism pathways. Glycine, serine, and threonine metabolism and the glycolysis pathways. Glycerophospholipid metabolism pathway. Carotenoid biosynthetic pathway. Significant differences (p < 0.05) between fermented VJs and the control (1) are indicated as follows: ({(2) L. plantarum (HY7712), *; (3) L. plantarum (HY7715), #; (4) L. helveticus (HY7801), +; (5) B. lactis (HY8002), ^}, p < 0.05). PC, phosphatidylcholine; PE, phosphatidylethanolamine; PI, phosphatidylinositol; PS, phosphatidylserine; PA, phosphatidic acid; DAG, diacylglycerol; CDP-DAG, cytidine diphosphate-diacylglycerol. The major differential compounds (4 metabolites and 1 intact lipid) between the fermented and non-fermented VJs are shown in red.
